Organism: Thioalkalivibrio sulfidiphilus (strain HL-EbGR7)

Sub-pathway: heme O from protoheme
Step 1 of 1: Protoheme IX farnesyltransferase, gene cyoE (Tgr7_3003), UniProt B8GPF3, EC 2.5.1.141
  heme b + (2E,6E)-farnesyl diphosphate + H2O = Fe(II)-heme o + diphosphate [RHEA:28070]
  Location: Cell inner membrane; Multi-pass membrane protein
  Evidence for the pathway: by sequence model

Pathway: heme O biosynthesis (porphyrin-containing compound metabolism) in Thioalkalivibrio sulfidiphilus (strain HL-EbGR7).
